Possible Homo sapiens genes, matched automatically to the figure's text: ARHGAP32, AP3B2, NDRG2, KCNH3, LAMA2, PPP5C, NISCH, AK8, CDHR2, CDC25A, CDC45, COL13A1, CEP250, CSPG4, PCNT, PSMC6, DMBT1, GLI2, AGO1, EIF3F, LHX1, LARS2, PASK, RPL19, PRPF19, RAB3GAP1, RPS8, SECISBP2

Caption: Gene Ontology and pathway categories that are enriched (P≤0.01, Fisher's exact test) in misregulated genes from ASD cases compared to controls were identified (n=18), along with the corresponding set of genes from ASD cases. Each gene set is shown as a red or pink dot, depending on whether the 2nd or 3rd percentile threshold was used for detection (), and size is proportional to the number of genes in the set. Edge thickness indicates the fraction of genes shared between two sets. Groups of functionally related gene sets are highlighted by blond discs. The names of novel genes that are not already implicated in ASD and have neural-related phenotypes are printed in black, the names of genes already implicated in ASD are printed in red, and otherwise gene names are printed in pale blue. If a gene is in multiple categories, the number of categories is written in superscript and genes in which a stop codon is introduced by the SNV are labeled ‘s’.
Paper: The human splicing code reveals new insights into the genetic determinants of disease. Hui Y. Xiong, et al. Science. ;347(6218):1254806-1254806. PMC4362528, Figure 8
Pathway figure: Human splicing code reveals new insights into the genetic determinants of disease
